Diisopentadecanoylphosphatidylglycerophosphate (cpd15719) in ModelSEED biochemistry

formula C36H70O13P2, charge -2, mass 772.0

Formed in:
- Glycerol-3-phosphate + CDP-1,2-diisopentadecanoylglycerol <=> CMP + Diisopentadecanoylphosphatidylglycerophosphate (rxn10262, EC 2.7.8.5)
Consumed in:
- H2O + Diisopentadecanoylphosphatidylglycerophosphate <=> Phosphate + H+ + Diisopentadecanoylphosphatidylglycerol (rxn10268, EC 3.1.3.27)